Pathway: protein ubiquitination
Organism: Gibberella zeae (strain ATCC MYA-4620 / CBS 123657 / FGSC 9075 / NRRL 31084 / PH-1) (Wheat head blight fungus) (Fusarium graminearum)

Class: Protein modification

Member: E3 ubiquitin-protein ligase BRE1, gene BRE1, UniProt Q4I7N9, EC 2.3.2.27
  S-ubiquitinyl-[E2 ubiquitin-conjugating enzyme]-L-cysteine + [acceptor protein]-L-lysine = [E2 ubiquitin-conjugating enzyme]-L-cysteine + N(6)-ubiquitinyl-[acceptor protein]-L-lysine.
  Location: Nucleus
Member: Peptidyl-prolyl cis-trans isomerase-like 2, gene CYP8, UniProt Q4IBK5, EC 2.3.2.27, 5.2.1.8
  [protein]-peptidylproline (omega=180) = [protein]-peptidylproline (omega=0) [RHEA:16237]
  S-ubiquitinyl-[E2 ubiquitin-conjugating enzyme]-L-cysteine + [acceptor protein]-L-lysine = [E2 ubiquitin-conjugating enzyme]-L-cysteine + N(6)-ubiquitinyl-[acceptor protein]-L-lysine.
  Location: Nucleus
  Evidence for the pathway: by similarity
Member: Ubiquitin-conjugating enzyme E2 PEX4, gene PEX4, UniProt I1RRW0, EC 2.3.2.23
  S-ubiquitinyl-[E1 ubiquitin-activating enzyme]-L-cysteine + [E2 ubiquitin-conjugating enzyme]-L-cysteine = [E1 ubiquitin-activating enzyme]-L-cysteine + S-ubiquitinyl-[E2 ubiquitin-conjugating enzyme]-L-cysteine. PMID:30603875
  Location: Peroxisome membrane; Peripheral membrane protein; Cytoplasmic side
  Evidence for the pathway: by sequence model
Member: DNA-dependent ATPase/E3 ubiquitin-protein ligase RAD5, gene RAD5, UniProt Q4IJ84, EC 2.3.2.27, 3.6.4.-
  S-ubiquitinyl-[E2 ubiquitin-conjugating enzyme]-L-cysteine + [acceptor protein]-L-lysine = [E2 ubiquitin-conjugating enzyme]-L-cysteine + N(6)-ubiquitinyl-[acceptor protein]-L-lysine.
  ATP + H2O => ADP + phosphate + H(+) [RHEA:13065]
  Cofactors: Mg(2+), Mn(2+), Ca(2+)
  Location: Nucleus. Chromosome
  Function: Promotes two parallel branches of the DNA damage tolerance (DDT) pathway (also known as the post-replication repair (PRR) pathway) that bypass replication-blocking lesions without removing them; the translesion DNA synthesis (TLS) branch and the template-switching (TS) branch.
  Evidence for the pathway: by similarity
